# Calcitroic acid
KEGG compound C18230

[Properties]
* Formula: C23H34O4
* Exact mass: 374.2457
* Mol weight: 374.5137

[Classification]
* Lipids > ST  Sterol lipids > ST03 Secosteroids > ST0302 Vitamin D3 and derivatives

[Cross-references]
* CAS: 71204-89-2
* PubChem: 103061412
* ChEBI: 47828
* LIPIDMAPS: LMST03020013
* PDB-CCD: 2QI[PDBj]
